Ortholog: Escherichia phage endonuclease
KEGG ortholog K27284
